DDX50: innate immunity interactions
Curated in InnateDB. Organism: Homo sapiens.

EED physically associates with DDX50 (physical association). anti bait coimmunoprecipitation, epithelial cell, prostate gland, PMID 24457600
RNF2 (RING1B) physically associates with DDX50 (physical association). anti bait coimmunoprecipitation, epithelial cell, prostate gland, PMID 24457600